Proposed biosynthetic pathway for the benzoic acid derivatives detected in H
Chemical Fingerprinting, Isolation and Characterization of Polyphenol Compounds from Heliotropium taltalense (Phil.) I.M. Johnst and Its Endothelium-Dependent Vascular Relaxation Effect in Rat Aorta. Ruth E. Barrientos, et al. Molecules. 2020 Jul;25(14):3105. PMC7397318, F3

Proposed biosynthetic pathway for the benzoic acid derivatives detected in H. taltalense.

Possible Homo sapiens genes, matched automatically to the figure's text: MBNL1, FBN1, C1QB, C1R, C1QA, C1QC, C1S
